L-tryptophan biosynthesis in Acidovorax ebreus (strain TPSY) (Diaphorobacter sp. (strain TPSY))

Class: Amino-acid biosynthesis

Sub-pathway: L-tryptophan from chorismate
Step 2 of 5: Anthranilate phosphoribosyltransferase, gene trpD (Dtpsy_0359), UniProt B9MBS3, EC 2.4.2.18
  N-(5-phospho-beta-D-ribosyl)anthranilate + diphosphate = 5-phospho-alpha-D-ribose 1-diphosphate + anthranilate [RHEA:11768]
  Cofactors: Mg(2+)
  Evidence for the pathway: by sequence model
Step 4 of 5: Indole-3-glycerol phosphate synthase, gene trpC (Dtpsy_0361), UniProt B9MBS5, EC 4.1.1.48
  1-(2-carboxyphenylamino)-1-deoxy-D-ribulose 5-phosphate + H(+) = (1S,2R)-1-C-(indol-3-yl)glycerol 3-phosphate + CO2 + H2O [RHEA:23476]
  Evidence for the pathway: by sequence model
Step 5 of 5: Tryptophan synthase alpha chain, gene trpA (Dtpsy_2593), UniProt B9MDL9, EC 4.2.1.20
  (1S,2R)-1-C-(indol-3-yl)glycerol 3-phosphate + L-serine = D-glyceraldehyde 3-phosphate + L-tryptophan + H2O [RHEA:10532]
  Function: The alpha subunit is responsible for the aldol cleavage of indoleglycerol phosphate to indole and glyceraldehyde 3-phosphate.
  Evidence for the pathway: by sequence model
